2,2',3,4',5',6-hexachlorobiphenyl
Rattus norvegicus, Comparative Toxicogenomics Database, MeSH C120129

2,2',3,4',5',6-hexachlorobiphenyl results in increased expression of protein:
- Cyp2b1, Cyp2b2 (PMID 8615872)
